RHEA:42336: ferredoxin:thioredoxin reductase

Enzyme classification: EC 1.8.7.2, ferredoxin:thioredoxin reductase
Equation: [thioredoxin]-disulfide + 2 reduced [2Fe-2S]-[ferredoxin] + 2 H(+) = [thioredoxin]-dithiol + 2 oxidized [2Fe-2S]-[ferredoxin]
Left side:
- [thioredoxin]-disulfide: GENERIC:10700; reactive part L-cystine residue (CHEBI:50058, position n/n+3)
- 2 x reduced [2Fe-2S]-[ferredoxin]: GENERIC:10001; reactive part [2Fe-2S](1+) (CHEBI:33738)
- 2 x H(+) [hydron]: CHEBI:15378; formula H, charge 1; SMILES [H+]
Right side:
- [thioredoxin]-dithiol: GENERIC:10698; reactive part L-cysteine residue (CHEBI:29950, position n); reactive part L-cysteine residue (CHEBI:29950, position n+3)
- 2 x oxidized [2Fe-2S]-[ferredoxin]: GENERIC:10000; reactive part [2Fe-2S](2+) (CHEBI:33737)
Reaction SMILES (left to right): *N[C@@H](CSSC[C@H](N*)C(*)=O)C(*)=O.S1[Fe]S[Fe+]1.S1[Fe]S[Fe+]1.[H+].[H+]>>*N[C@@H](CS)C(*)=O.*N[C@@H](CS)C(*)=O.S1[Fe+]S[Fe+]1.S1[Fe+]S[Fe+]1
Status: approved, chemically balanced.
Gene Ontology function: GO:0103012 ferredoxin-thioredoxin reductase activity
Cross-references: KEGG R09502; MetaCyc RXN-9944

Enzymes curated in Swiss-Prot (11 proteins, 10 organisms):
- Spinacia oleracea (Spinach): FTRC, Ferredoxin-thioredoxin reductase catalytic chain, chloroplastic (P41348; experimental); Ferredoxin-thioredoxin reductase catalytic chain, chloroplastic (P41349)
- Synechocystis sp. (strain ATCC 27184 / PCC 6803 / Kazusa): ftrC, Ferredoxin-thioredoxin reductase, catalytic chain (Q55389; experimental; PMID:14769790, PMID:17611542, PMID:19132843, PMID:19908864)
- Arabidopsis thaliana (Mouse-ear cress): FTRC, Ferredoxin-thioredoxin reductase catalytic chain, chloroplastic (Q9SJ89; by similarity)
- Cyanidium caldarium (Red alga): ftrB, Ferredoxin-thioredoxin reductase, catalytic chain (Q9TM25)
- Glycine max (Soybean) (Glycine hispida): FTRC, Ferredoxin-thioredoxin reductase catalytic chain, chloroplastic (O49856)
- Guillardia theta (Cryptophyte) (Cryptomonas phi): ftrB, Ferredoxin-thioredoxin reductase, catalytic chain (O78461)
- Oryza sativa subsp. japonica (Rice): Os09g0249900, Ferredoxin-thioredoxin reductase catalytic chain, chloroplastic (Q6K471)
- Porphyra purpurea (Red seaweed) (Ulva purpurea): ftrB, Ferredoxin-thioredoxin reductase, catalytic chain (P51386)
- Pyropia yezoensis (Susabi-nori) (Porphyra yezoensis): ftrB, Ferredoxin-thioredoxin reductase, catalytic chain (Q1XDA1)
- Zea mays (Maize): FTRC, Ferredoxin-thioredoxin reductase catalytic chain, chloroplastic (P41347)

Literature: PMID:8784198, PMID:1910303, PMID:7628465
